MNXR112525: carboxynorspermidine:NADP+ oxidoreductase

Reaction: H(+) + propane-1,3-diamine + L-aspartate 4-semialdehyde + NADPH = NADP(+) + carboxynorspermidine + H2O
Mass and charge balanced.
Compounds:
- H(+) (MNXM1; mnx:PROTON), H, charge 1, SMILES [H+]
- propane-1,3-diamine (MNXM350; chebi:57484), C3H12N2, charge 2, SMILES [NH3+]CCC[NH3+]
- L-aspartate 4-semialdehyde (MNXM361; chebi:537519), C4H7NO3, charge 0, SMILES [NH3+][C@@H](CC=O)C(=O)[O-]
- NADPH (MNXM738702; chebi:57783), C21H26N7O17P3, charge -4, SMILES NC(=O)C1=CN([C@@H]2O[C@H](COP(=O)([O-])OP(=O)([O-])OC[C@H]3O[C@@H](N4C=NC5=C4N=CN=C5N)[C@H](OP(=O)([O-])[O-])[C@@H]3O)[C@@H](O)[C@H]2O)C=CC1
- NADP(+) (MNXM5; chebi:58349), C21H25N7O17P3, charge -3, SMILES NC(=O)C1=CC=C[N+]([C@@H]2O[C@H](COP(=O)([O-])OP(=O)([O-])OC[C@H]3O[C@@H](N4C=NC5=C4N=CN=C5N)[C@H](OP(=O)([O-])[O-])[C@@H]3O)[C@@H](O)[C@H]2O)=C1
- carboxynorspermidine (MNXM6202; chebi:65070), C7H19N3O2, charge 2, SMILES [NH3+]CCC[NH2+]CC[C@H]([NH3+])C(=O)[O-]
- H2O (WATER; mnx:WATER), H2O, charge 0, SMILES [H]O[H]
EC numbers: 1.5.1.-; 1.5.1.43 (carboxynorspermidine synthase)

The same reaction in each source database:
- KEGG R09080 (carboxynorspermidine:NADP+ oxidoreductase): 1,3-Diaminopropane + L-Aspartate 4-semialdehyde + NADPH + H+ <=> Carboxynorspermidine + H2O + NADP+
- MetaCyc RXN-11565: carboxynorspermidine + NADP+ + H2O <= L-aspartate 4-semialdehyde + propane-1,3-diamine + NADPH + H+
- Rhea 34115: carboxynorspermidine + NADP(+) + H2O = L-aspartate 4-semialdehyde + propane-1,3-diamine + NADPH + H(+)
- SABIO-RK 14726: H+ + NADPH + L-Aspartate 4-semialdehyde + 1,3-Diaminopropane = H2O + NADP+ + Carboxynorspermidine
- ModelSEED rxn15948 (carboxynorspermidine:NADP+ oxidoreductase; R09080; carboxynorspermidine dehydrogenase; carboxynorspermidine synthase): NADPH + H+ + L-Aspartate4-semialdehyde + 1,3-Propanediamine = H2O + NADP + Carboxynorspermidine
